Regulon: LiuQ regulon
Organism: Burkholderia sp. 383
Source: RegPrecise 3
Regulator type: Transcription factor
Regulation mode: repressor
Size: 5 genes in 2 operons
Method: comparative genomics reconstruction; positions are relative to the first gene's start codon
Biological process: Branched-chain amino acid degradation
Regulator family: TetR
Regulator locus tag: Bcep18194_B0422
Regulog: LiuQ - Burkholderia

Regulated operons:
- liuQ. Sites: CTGAGTTTCGCTCAA at -129 (score 5.2); TTGAGTGACACTCAG at -28 (score 5.4). Genes: liuQ (Bcep18194_B0422): Predicted transcriptional regulator LiuQ of leucine degradation pathway, TetR family.
- liuA-liuB-liuC-liuD. Sites: CTGAGTGTCACTCAA at -94 (score 5.4); TTGAGCGAAACTCAG at 7 (score 5.2). Genes: liuA (Bcep18194_B0423): Isovaleryl-CoA dehydrogenase (EC 1.3.99.10); Acyl-CoA dehydrogenase, short-chain specific (EC 1.3.99.2); liuB (Bcep18194_B0424): Methylcrotonyl-CoA carboxylase carboxyl transferase subunit (EC 6.4.1.4); liuC (Bcep18194_B0425): Methylglutaconyl-CoA hydratase (EC 4.2.1.18); liuD (Bcep18194_B0426): Methylcrotonyl-CoA carboxylase biotin-containing subunit (EC 6.4.1.4).
